DHFR2 (Homo sapiens): relations recorded in HumanCyc
Pathway Commons derived these pairs by rule from the database's reactions. Any PMIDs belong to those reactions, and may not test the pair.

DHFR2 catalyses a step that follows the step catalysed by GTPBP3 [PMID 12011058, 12370316, 21876188]; MTO1 [PMID 12011058, 12370316, 21876188].
DHFR2 catalyses a step that precedes the step catalysed by DMGDH [PMID 6180732, 21876188]; FTCD [PMID 2248959, 6323448, 7901203, 10773664, 12815595, 21876188]; MTHFD1 [PMID 1881876, 21876188]; MTHFD1L [PMID 16171773, 21876188].